Pathway: chorismate biosynthesis
Organism: Geobacillus thermodenitrificans (strain NG80-2)

Class: Metabolic intermediate biosynthesis

Sub-pathway: chorismate from D-erythrose 4-phosphate and phosphoenolpyruvate
Step 2 of 7: 3-dehydroquinate synthase, gene aroB (GTNG_2140), UniProt A4IQ88, EC 4.2.3.4
  7-phospho-2-dehydro-3-deoxy-D-arabino-heptonate = 3-dehydroquinate + phosphate [RHEA:21968]
  Cofactors: Co(2+), Zn(2+), NAD(+)
  Location: Cytoplasm
  Evidence for the pathway: by sequence model
Step 3 of 7: 3-dehydroquinate dehydratase, gene aroD (GTNG_1941), UniProt A4IPP2, EC 4.2.1.10
  3-dehydroquinate = 3-dehydroshikimate + H2O [RHEA:21096]
  Function: Involved in the third step of the chorismate pathway, which leads to the biosynthesis of aromatic amino acids. Catalyzes the cis-dehydration of 3-dehydroquinate (DHQ) and introduces the first double bond of the aromatic ring to yield 3-dehydroshikimate.
  Evidence for the pathway: by sequence model
Step 5 of 7: Shikimate kinase, gene aroK (GTNG_1938), UniProt A4IPN9, EC 2.7.1.71
  shikimate + ATP = 3-phosphoshikimate + ADP + H(+) [RHEA:13121]
  Cofactors: Mg(2+)
  Location: Cytoplasm
  Evidence for the pathway: by sequence model
Step 6 of 7: 3-phosphoshikimate 1-carboxyvinyltransferase, gene aroA (GTNG_2130), UniProt A4IQ78, EC 2.5.1.19
  3-phosphoshikimate + phosphoenolpyruvate => 5-O-(1-carboxyvinyl)-3-phosphoshikimate + phosphate [RHEA:21256]
  Location: Cytoplasm
  Function: Catalyzes the transfer of the enolpyruvyl moiety of phosphoenolpyruvate (PEP) to the 5-hydroxyl of shikimate-3-phosphate (S3P) to produce enolpyruvyl shikimate-3-phosphate and inorganic phosphate.
  Evidence for the pathway: by sequence model
Step 7 of 7: Chorismate synthase, gene aroC (GTNG_2141), UniProt A4IQ89, EC 4.2.3.5
  5-O-(1-carboxyvinyl)-3-phosphoshikimate = chorismate + phosphate [RHEA:21020]
  Cofactors: FMNH2
  Evidence for the pathway: by sequence model
